Ube4a (ubiquitination factor E4A)
Rattus norvegicus, UbiBrowser, known E3 ligase substrates

E3 family: UBOX

Substrates (1):
- Bmp7 (bone morphogenetic protein 7): Concurrent overexpression experiments confirmed that UBE4A is the ubiquitin ligase that degrades BMP7; PMID 30663414
